Isogloboside SO3-iGb4Cer
========================

SwissLipids class SLM:000758326.
Synonyms: SO3-3beta-D-GalNAc-(1->3)-alpha-D-Gal-(1->3)-beta-D-Gal-(1->4)-beta-D-Glc-(1<->1')-ceramide
Parent class: Isogloboside
Formula: C30H49N2O26SR2
SMILES: [C@H]([C@@H](*)O)(NC(=O)*)CO[C@@H]1O[C@@H]([C@@H](O[C@@H]2O[C@@H]([C@H](O)[C@@H]([C@H]2O)O[C@@H]3[C@@H]([C@@H](O[C@H]4[C@@H]([C@H]([C@@H](O)[C@H](O4)CO)OS(=O)(=O)[O-])NC(C)=O)[C@H]([C@H](O3)CO)O)O)CO)[C@@H]([C@H]1O)O)CO
ChEBI: CHEBI:141160
Subclasses: Isogloboside SO3-iGb4Cer (d18:0); Isogloboside SO3-iGb4Cer (d18:1(4E)); Isogloboside SO3-iGb4Cer (t18:0)